A human disease entry

Genes:
(VBCH) SOST (sclerostin)
LRP5 (LDL receptor related protein 5)

Pathways:
Wnt signaling pathway (hsa04310)
Parathyroid hormone synthesis, secretion and action (hsa04928)

Networks:
WNT signaling (nt06505)

This disease is Hyperostosis corticalis generalisata.
KEGG disease H01774
Category: Musculoskeletal disease

Hyperostosis corticalis generalisata is characterized by progressive bone overgrowth, with narrowing of the neuroforamina in the skull causing cranial neuropathies. Autosomal recessive hyperostosis corticalis generalisata is also known as Van Buchem disease (VBCH). VBCH is due to a homozygous deletion of a 52-kb regulatory element 35 kb downstream of the SOST gene, which leads to impaired production of sclerostin. Sclerostin, the gene product of SOST, is an inhibitor of the canonical Wnt signaling pathway. Hyperostosis corticalis generalisata can be caused by a mutation in the LRP5 gene.

Subgroups:
Van Buchem disease (VBCH)

Classification:
Human diseases in ICD-11 classification > 15 Diseases of the musculoskeletal system or connective tissue > Osteopathies or chondropathies > FB80  Certain specified disorders of bone density or structure
Pathway-based classification of diseases > Signal transduction > nt06505  WNT signaling

Cross-references:
ICD-11: FB80.3
MeSH: D010009 C536527
OMIM: 239100 144750

References:
van Egmond ME et al. A rare cause of facial nerve palsy in children: hyperostosis corticalis generalisata (Van Buchem disease). Three new pediatric cases and a literature review. Eur J Paediatr Neurol 16:740-3 (2012) doi:10.1016/j.ejpn.2012.03.002
van Lierop AH et al. Van Buchem disease: clinical, biochemical, and densitometric features of patients and disease carriers. J Bone Miner Res 28:848-54 (2013) doi:10.1002/jbmr.1794
Fijalkowski I et al. A Novel Domain-Specific Mutation in a Sclerosteosis Patient Suggests a Role of LRP4 as an Anchor for Sclerostin in Human Bone. J Bone Miner Res 31:874-81 (2016) PMID:26751728 [SOST]
Van Wesenbeeck L et al. Six novel missense mutations in the LDL receptor-related protein 5 (LRP5) gene in different conditions with an increased bone density. Am J Hum Genet 72:763-71 (2003) PMID:12579474 [LRP5]
